(+)-isomalbrancheamide B (cpd38694) in ModelSEED biochemistry

formula C21H24ClN3O, charge 0; SMILES CC1(C)c2[nH]c3ccc(Cl)cc3c2C[C@@]23CN4CCC[C@]4(C[C@@H]12)C(=O)N3; InChIKey OLTNNHBFPVARTE-DQLDELGASA-N

MetaCyc CPD-25413; ChEBI 145678

Formed in:
- FAD + H+ + Cl- + (+)-premalbrancheamide <=> FADH2 + (+)-isomalbrancheamide B (rxn55237)
- O2 + H+ + Cl- + FADH2 + (+)-premalbrancheamide => 2 H2O + FAD + (+)-isomalbrancheamide B (rxn58169)
Consumed in:
- FAD + H+ + Cl- + (+)-isomalbrancheamide B <=> FADH2 + (+)-malbrancheamide (rxn55239)
- FAD + H+ + HBr + (+)-isomalbrancheamide B <=> FADH2 + (+)-isomalbrancheamide D (rxn55316)
- O2 + H+ + Cl- + FADH2 + (+)-isomalbrancheamide B => 2 H2O + FAD + (+)-malbrancheamide (rxn60536)